Allantoin degradation

Organism: multiple species (generic pathway)
Source: PANTHER Pathway P02725

The degradation of allantoin, a polyamine that can be broken down and utilized as a nitrogen source under anaeorbic conditions.
Website=www.biocyc.org/Ecoli/Pathways/
Reference: Voet and Voet (textbook) Biochemistry

Steps (the source gives no order; links and order are inferred where one step's product is used by another):

Step 1: State transition
Inputs: H2O + allantoin
Outputs: allantoate
Enzyme or catalyst: Allantoinase
Where:
  Allantoinase: family of Anopheles gambiae 1272022; Arabidopsis thaliana ALN; Bacillus subtilis subsp. subtilis str. 168 allB; Deinococcus radiodurans R1 = ATCC 13939 = DSM 20539 allB; Drosophila melanogaster CG6106; Escherichia coli K-12 allB; Saccharomyces cerevisiae S288C DAL1; Streptomyces coelicolor A3(2) allB
Followed by: step 2

Step 2: State transition
Inputs: H2O + allantoate
Outputs: Ureidoglycolate + urea
Enzyme or catalyst: Allantoate amidohydrolase
Where:
  Allantoate amidohydrolase: family of Homo sapiens ALLC; Danio rerio allc; Macaca mulatta ALLC; Mus musculus Allc; Neurospora crassa OR74A alc-1; Pan troglodytes ALLC; Rattus norvegicus Allc; Saccharomyces cerevisiae S288C DAL2; Schizosaccharomyces pombe 972h- SPAC1F7.09c; Streptomyces coelicolor A3(2) alc; Xenopus tropicalis allc
Followed by: step 7, step 3

Step 3: State transition
Inputs: H2O + Ureidoglycolate
Outputs: glyoxylate + CO2 + NH3
Enzyme or catalyst: Ureidoglycolate hydrolase
Where:
  Ureidoglycolate hydrolase: family of Escherichia coli K-12 allA; Saccharomyces cerevisiae S288C DAL3; Schizosaccharomyces pombe 972h- SPAC19G12.04
Followed by: step 4

Step 4: State transition
Inputs: glyoxylate
Outputs: CO2 + tartronate semialdehyde
Enzyme or catalyst: Glyoxylate carboligase
Where:
  Glyoxylate carboligase: family of Escherichia coli K-12 gcl; Pseudomonas aeruginosa PAO1 gcl; Streptomyces coelicolor A3(2) SCO6201
Followed by: step 5

Step 5: State transition
Inputs: tartronate semialdehyde + NADPH
Outputs: glycerate + NADP
Enzyme or catalyst: Tartronate semi-aldehyde dehydrogenase
Where:
  Tartronate semi-aldehyde dehydrogenase: family of Escherichia coli K-12 glxR, garR
Followed by: step 6

Step 6: State transition
Inputs: glycerate + ATP
Outputs: 3-phosphoglycerate + ADP
Enzyme or catalyst: Glycerate kinase II
Where:
  Glycerate kinase II: family of Bacillus subtilis subsp. subtilis str. 168 glxK; Escherichia coli K-12 glxK, garK; Streptomyces coelicolor A3(2) SCO2145

Step 7: State transition
Inputs: Ureidoglycolate + NADP
Outputs: NADPH + oxalureate
Enzyme or catalyst: Ureidoglycolate dehydrogenase
Where:
  Ureidoglycolate dehydrogenase: family of Escherichia coli K-12 allD

Genes (1): ALLC